HmgQ regulon
Shewanella baltica OS155, RegPrecise 3

Biological process: Tyrosine degradation
Effector: 4-hydroxyphenylpyruvate
Regulator family: LysR
Regulator locus tag: Sbal_2614
Regulog: HmgQ - Shewanellaceae
Regulator type: Transcription factor
Regulation mode: activator (repressor)
Size: 3 genes in 2 operons
Method: comparative genomics reconstruction; positions are relative to the first gene's start codon

Regulated operons:
- hmgQ. Site: ATCTAAAAATTAGAT at -79 (score 5.8). Genes: hmgQ (Sbal_2614): Tyrosine degradation transcriptional regulator, LysR family.
- hmgA-hpd. Site: ATCTAATTTTTAGAT at -150 (score 5.8). Genes: hmgA (Sbal_2615): Homogentisate 1,2-dioxygenase (EC 1.13.11.5); hpd (Sbal_2616): 4-hydroxyphenylpyruvate dioxygenase (EC 1.13.11.27).
